FOXO1 (forkhead box O1)
Homo sapiens, CollecTRI

Content: signed transcription factor to target gene interactions collected from curated and text-mined resources

Activated targets (208):
- ABCB1 (ATP binding cassette subfamily B member 1): ExTRI, GEREDB, NTNU curated, Pavlidis2021, TFactS; PMID 18301748, 18390843, 20713551, 23763570
- ABCC2: ExTRI, NTNU curated; PMID 23763570
- ABCC9: GEREDB; PMID 20212266
- ACACA (acetyl-CoA carboxylase alpha): GEREDB; PMID 16997836
- ACADSB: TFactS; PMID 12351634
- ADIPOQ: ExTRI, GOA, NTNU curated, Pavlidis2021, TFactS; PMID 17090532
- ADIPOR1: ExTRI, GEREDB, NTNU curated, Pavlidis2021, TRRUST (sign from the factor's usual mode); PMID 18789331, 20125105, 22012952
- ADIPOR2: ExTRI, NTNU curated; PMID 20125105, 21194380
- ADM: TFactS; PMID 17254969
- AGRP: ExTRI, GEREDB, NTNU curated, SIGNOR, TFactS; PMID 16604086, 16783365, 23462798, 28270795
- AICDA: ExTRI, NTNU curated; PMID 18978794
- ALPP: TFactS; PMID 11786925
- ANG: NTNU curated; PMID 16100571
- ANGPT2: ExTRI, GEREDB, NTNU curated, TFactS, TRRUST; PMID 15132996, 16100571, 17030814, 17258205, 17960565, 18006475, 20213583
- ANGPTL2: ExTRI, NTNU curated; PMID 21501655
- APOC3: ExTRI, NTNU curated, Pavlidis2021 (sign from the factor's usual mode); PMID 15546000
- ATP8A1: TFactS; PMID 12351634
- BAX: ExTRI, GEREDB, NTNU curated, TFactS; PMID 15632117, 15817464
- BCL2A1: TFactS; PMID 15632117
- BCL2L1: ExTRI, GEREDB, NTNU curated (sign from the factor's usual mode); PMID 10871843, 15059979
- BCL2L11: ExTRI, GEREDB, NTNU curated, SIGNOR, TFactS; PMID 12913110, 16006742, 16123151, 17702754, 19690465, 19757185
- BCL2L13: TFactS; PMID 15632117
- BID: TFactS; PMID 15632117
- BMP4 (bone morphogenetic protein 4): ExTRI, NTNU curated, TFactS; PMID 15688035, 16100571
- CA2: TFactS (sign from the factor's usual mode); PMID 16492665
- CASP14: TFactS; PMID 15632117
- CASP2: TFactS; PMID 15632117
- CASP3: GEREDB, TFactS; PMID 15565601, 19050291
- CASP6: TFactS; PMID 15632117
- CASP8: GEREDB, TFactS; PMID 15565601, 15632117, 19050291, 20200974
- CASP9: GEREDB; PMID 19050291, 20200974
- CAT: ExTRI, GEREDB, NTNU curated; PMID 17186497, 18420577, 19940161, 21185807
- CAV1: ExTRI, NTNU curated; PMID 18444242, 20082134
- CCL2: CytReg, ExTRI, GEREDB, NTNU curated; PMID 19026986
- CCL20: CytReg, ExTRI, NTNU curated, Pavlidis2021; PMID 22240809, 25918228
- CCN2: TFactS; PMID 17254969
- CCN3: ExTRI, NTNU curated; PMID 21423212, 23705021
- CCNG2: TFactS; PMID 12351634, 14966295, 16493026
- CD40: TFactS; PMID 15632117, 20338229
- CD70: TFactS; PMID 15632117
- CDH3: ExTRI, NTNU curated (sign from the factor's usual mode); PMID 22710718
- CDKN1A (cyclin dependent kinase inhibitor 1A): ExTRI, NTNU curated, Pavlidis2021, TFactS; PMID 17609436, 23574718, 23918930, 24769335
- CDKN1B: ExTRI, NTNU curated, TFactS, TRRUST; PMID 11094066, 12359217, 12391153, 17015685, 18593906, 18787071, 19281796, 21418583, 23160481
- CDKN1C: ExTRI, NTNU curated, TFactS; PMID 17609436, 17986608
- CDKN2A: ExTRI, NTNU curated; PMID 23574718
- CDKN2B (cyclin dependent kinase inhibitor 2B): SIGNOR, TFactS; PMID 17873901
- CDKN2D: SIGNOR, TFactS; PMID 17873901
- CEBPB: NTNU curated, Pavlidis2021; PMID 19026986
- CITED2: TFactS; PMID 12351634, 17254969
- CLDN5: Pavlidis2021, TFactS (sign from the factor's usual mode); PMID 18604199
- CNOT8 (CCR4-NOT transcription complex subunit 8): TFactS; PMID 12351634
- CP: ExTRI, NTNU curated; PMID 21185807
- CPT1A: ExTRI, NTNU curated; PMID 22533991
- CTLA4: ExTRI, NTNU curated (sign from the factor's usual mode); PMID 21167754
- CTSE: TFactS; PMID 16492665
- CTSL: ExTRI, NTNU curated, Pavlidis2021; PMID 20088826
- CTSV (cathepsin V): Pavlidis2021; PMID 20088826
- CXCR4: ExTRI, NTNU curated, TFactS, TRRUST; PMID 16100571, 20068066
- CYP1A1: ExTRI, NTNU curated (sign from the factor's usual mode); PMID 21817852
- DAAM1: TFactS; PMID 12351634
- DAPK1: TFactS; PMID 12351634
- DCN: NTNU curated, TFactS; PMID 16690806
- DGKA (diacylglycerol kinase alpha): ExTRI, NTNU curated (sign from the factor's usual mode); PMID 22890845
- DKK1: TFactS; PMID 16100571
- EDN1: ExTRI, GEREDB, NTNU curated, Pavlidis2021, TRRUST; PMID 18718910, 19887561
- EIF4G1: TFactS; PMID 18301748
- EPHA2: ExTRI, NTNU curated (sign from the factor's usual mode); PMID 15688035
- EPHA4: ExTRI, NTNU curated (sign from the factor's usual mode); PMID 15688035
- FABP2: TFactS; PMID 16492665
- FABP4: ExTRI, GEREDB, NTNU curated, TRRUST; PMID 20102700
- FASLG: ExTRI, GEREDB, NTNU curated, TFactS; PMID 12172378, 12482965, 14576824, 15632117, 16006742, 19690465
- FASN (fatty acid synthase): ExTRI, GEREDB, NTNU curated; PMID 16997836, 24478438
- FBXO32: GEREDB, SIGNOR; PMID 15109499, 15125842, 17540700, 20079455, 21798082
- FOXA2: ExTRI, NTNU curated (sign from the factor's usual mode); PMID 16644672
- FOXO1: ExTRI, IntAct, NTNU curated, TFactS; PMID 19244250, 19690465, 23467085
- FOXO3: Pavlidis2021; PMID 20088826
- FOXP3: IntAct (sign from the factor's usual mode); PMID 20467422
- G6PC1: ExTRI, NTNU curated, Pavlidis2021, SIGNOR, TFactS; PMID 10960473, 11467835, 12130586, 12373635, 12507516, 12556524, 15047713, 16037130, 16308421, 16492665, 16804074, 18805788 and 6 more
- GADD45A: GEREDB, Pavlidis2021, TFactS; PMID 15632117, 17599040, 20088826
- GCG: ExTRI, NTNU curated; PMID 17062568
- GCK: ExTRI, NTNU curated, TFactS (sign from the factor's usual mode); PMID 16492665, 18805788, 19740748
- GLUL: ExTRI, NTNU curated; PMID 25074987
- HAL: TFactS; PMID 16492665
- HMGCR (3-hydroxy-3-methylglutaryl-CoA reductase): TFactS; PMID 16100571
- HMOX1: ExTRI, NTNU curated; PMID 24255720
- HNF4A: GEREDB; PMID 12519792
- HOXA5: TFactS; PMID 16100571
- HPD: TFactS; PMID 16492665
- HSPA5: ExTRI, GEREDB, NTNU curated; PMID 20501674
- HUS1: TFactS; PMID 15632117
- HYOU1: ExTRI, NTNU curated, TRRUST; PMID 21296878
- ID2: TFactS; PMID 16100571
- IDH1: SIGNOR; PMID 25648147
- IGF1R: ExTRI, NTNU curated (sign from the factor's usual mode); PMID 11735247
- IGFBP1: DoRothEA-A, ExTRI, HTRI, NTNU curated, SIGNOR, TFactS, TRRUST; PMID 10358014, 10358076, 10385407, 10702299, 10973497, 11570877, 11733864, 12163409, 12493691, 15200677, 15987820, 16690806 and 7 more
- IL18: TFactS; PMID 15632117
- IL1B (interleukin 1 beta): CytReg, ExTRI, NTNU curated; PMID 19651810, 22240809
- IL6: CytReg, ExTRI, GEREDB, NTNU curated, TRRUST; PMID 12456685, 19026986, 19074897, 21185807
- IL7R: ExTRI, GEREDB, IntAct, NTNU curated; PMID 18978794, 19136962, 19285438, 21532575
- IL9: Pavlidis2021; PMID 29339772
- INSR: GEREDB; PMID 20501674
- IRF4: Pavlidis2021; PMID 29339772
- IRS2: ExTRI, GEREDB, NTNU curated, TFactS, TRRUST; PMID 16906224, 20501674, 20685959, 21933986
- JUN: TFactS; PMID 15632117
- KCNJ8: GEREDB (sign from the factor's usual mode); PMID 18202312, 20212266
- KDR: TFactS; PMID 16100571
- KLF2: ExTRI, GEREDB, IntAct, NTNU curated, Pavlidis2021, TFactS, TRRUST (sign from the factor's usual mode); PMID 18713968, 19136962, 23002242
- KLF4: TFactS; PMID 18375530
- LEFTY2: TFactS; PMID 17609436
- LPIN2: TFactS; PMID 16492665
- LPL: ExTRI, GEREDB, NTNU curated, TFactS; PMID 12586369, 16492665
- LTBR: TFactS; PMID 15632117
- MAFA: ExTRI, NTNU curated; PMID 17510498
- MCM3AP: Pavlidis2021; PMID 22810813
- MEN1: ExTRI, NTNU curated; PMID 22166975
- MMP1: GEREDB; PMID 19675556
- MMP10: TFactS; PMID 16100571
- MMP2: GEREDB; PMID 19675556
- MRC1: TFactS; PMID 17254969
- MSTN: ExTRI, NTNU curated, TFactS; PMID 16885393
- MYOD1: ExTRI, GEREDB, NTNU curated (sign from the factor's usual mode); PMID 17717603, 17922034
- MYOG: ExTRI, NTNU curated (sign from the factor's usual mode); PMID 17922034, 22710712
- NDN (necdin, MAGE family member): ExTRI, NTNU curated (sign from the factor's usual mode); PMID 21862615
- NDNF: Pavlidis2021; PMID 22810813
- NECTIN3: TFactS; PMID 12351634
- NEUROD1: ExTRI, NTNU curated; PMID 17510498
- NEUROG3: TRRUST (sign from the factor's usual mode); PMID 20033803
- NKX3-1: GEREDB; PMID 19826044
- NKX6-1: TRRUST (sign from the factor's usual mode); PMID 20033803
- NLK: TRRUST (sign from the factor's usual mode); PMID 23144700
- NOCT: TFactS; PMID 17254969
- NPC1: TFactS; PMID 16492665
- NPY (neuropeptide Y): SIGNOR, TFactS; PMID 16783365, 28270795
- NR0B2: ExTRI, NTNU curated, Pavlidis2021; PMID 21081708
- PCK1: DoRothEA-A, ExTRI, NTNU curated, SIGNOR, TFactS; PMID 11467835, 16375695, 16492665, 16804074, 22296760, 22521266, 23995837
- PCK2: DoRothEA-A, HTRI (sign from the factor's usual mode); PMID 10385407
- PDGFB: TFactS; PMID 16100571
- PDGFRA: ExTRI, NTNU curated; PMID 9632796
- PDK4: ExTRI, NTNU curated, Pavlidis2021, TFactS; PMID 12820900, 15047604, 17079227, 19703515, 21081708
- PLK1: GEREDB (sign from the factor's usual mode); PMID 18356527
- PLSCR1: TFactS; PMID 16492665
- PLTP: Pavlidis2021; PMID 22810813
- PMAIP1: ExTRI, NTNU curated; PMID 21245099
- PNPLA2: ExTRI, GEREDB, NTNU curated; PMID 19297333, 21743036
- POU5F1: ExTRI, NTNU curated (sign from the factor's usual mode); PMID 21804543
- PPA1: Pavlidis2021; PMID 22810813
- PPARGC1A: ExTRI, GEREDB, NTNU curated, TFactS; PMID 12606503, 17390079, 17451429, 18162510, 18802029, 21156859
- PPARGC1B: GEREDB, NTNU curated (sign from the factor's usual mode); PMID 16997836, 18162510
- PRKG1: ExTRI, NTNU curated; PMID 16107711
- PRL: DoRothEA-A, ExTRI, GEREDB, HTRI, NTNU curated, TFactS, TRRUST; PMID 11893744, 16690806, 17609436, 19727442, 21401636
- PSMB6: TFactS; PMID 16492665
- PSMB8: TFactS; PMID 16492665
- RACK1 (receptor for activated C kinase 1): TFactS; PMID 20338229
- RAG1: GEREDB, Pavlidis2021, TRRUST; PMID 18469817, 21655267
- RAG2: GEREDB, Pavlidis2021; PMID 18469817, 21655267
- RARS1: TFactS; PMID 18301748
- RBL2: TFactS; PMID 16493026
- RELA: TFactS; PMID 15632117
- RETN: ExTRI, NTNU curated, Pavlidis2021; PMID 24291305
- RPS6KA3: TFactS; PMID 12351634
- RUNX2: ExTRI, NTNU curated, TFactS; PMID 20650891, 21281751, 21471200
- S1PR1: GEREDB; PMID 18713968
- S1PR4: GEREDB; PMID 18713968
- SCARB1: GEREDB, TFactS (sign from the factor's usual mode); PMID 16492665, 17404186
- SCN5A: ExTRI, NTNU curated; PMID 22400069
- SELENOP: ExTRI, NTNU curated; PMID 17986386, 18972406, 21185807, 24257750
- SELL: ExTRI, GEREDB, NTNU curated; PMID 18713968, 18978794, 19136962, 23133314
- SERPINA4: GEREDB (sign from the factor's usual mode); PMID 20081110
- SERPINB2: Pavlidis2021; PMID 25918228
- SESN3: GEREDB; PMID 20412774
- SFRP1: TFactS; PMID 19896444
- SFRP2: TFactS; PMID 19896444
- SIRT1 (sirtuin 1): ExTRI, NTNU curated; PMID 21149440, 23430617
- SLC16A1: TFactS; PMID 12351634
- SLC2A4: ExTRI, NTNU curated; PMID 12414908, 16670091, 17317207
- SLC37A4: ExTRI, NTNU curated; PMID 14597389
- SMAD4: TFactS; PMID 12351634
- SMURF1: SIGNOR; PMID 15125842, 21798082
- SOD2: GEREDB; PMID 17408630, 18420577
- SOST: TFactS; PMID 19896444
- SOX2: ExTRI, NTNU curated; PMID 21804543
- SPRY2: TFactS; PMID 17254969
- STAB1: TFactS; PMID 16100571
- TAF11: TFactS; PMID 18301748
- TCAF1: TFactS; PMID 12351634
- TCF4: TFactS; PMID 17254969
- TDO2: TFactS; PMID 16492665
- TGFB1: CytReg, Pavlidis2021; PMID 25918228
- TIMP3: ExTRI, GEREDB, NTNU curated, TFactS (sign from the factor's usual mode); PMID 16690806
- TLE4: TFactS; PMID 12351634
- TLR4: ExTRI, NTNU curated (sign from the factor's usual mode); PMID 21045807
- TMEFF2: TFactS; PMID 19896444
- TMEM47: TFactS; PMID 12351634
- TNF: ExTRI, GEREDB, NTNU curated; PMID 19050291, 19745063
- TNFSF10: CytReg, ExTRI, GEREDB, NTNU curated, TFactS, TRRUST; PMID 12351634, 15632117, 20200974, 23630076
- TP53: TFactS; PMID 15632117
- TRADD: TFactS; PMID 15632117
- TRAF1: TFactS; PMID 15632117
- TRAF2: TFactS; PMID 15632117
- TRAF6: TFactS; PMID 15632117
- TRIM63: ExTRI, NTNU curated, SIGNOR; PMID 18612045, 21798082
- TSPAN7: TFactS; PMID 19896444
- TWIST1: ExTRI, NTNU curated (sign from the factor's usual mode); PMID 24865426
- TXNIP: ExTRI, GEREDB, NTNU curated, TFactS, TRRUST (sign from the factor's usual mode); PMID 18301748, 19690465, 23803610, 24112473
- VCAM1: ExTRI, NTNU curated (sign from the factor's usual mode); PMID 21930913
- VEGFA: ExTRI, NTNU curated; PMID 22384192
- WNT16: TFactS; PMID 17609436
- WNT4: TFactS; PMID 17609436

Repressed targets (72):
- ACSL5 (acyl-CoA synthetase long chain family member 5): TFactS; PMID 16492665
- COL13A1 (collagen type XIII alpha 1 chain): TFactS; PMID 16100571
- FSHB (follicle stimulating hormone subunit beta): ExTRI, NTNU curated, SIGNOR, TRRUST; PMID 24065703, 24437485
- BIRC5 (baculoviral IAP repeat containing 5): ExTRI, NTNU curated, TFactS; PMID 15632117, 19470765, 22468883
- NEK2 (NIMA related kinase 2): TFactS; PMID 17609436
- B4GALT3 (beta-1,4-galactosyltransferase 3): TFactS; PMID 18301748
- PRG4 (proteoglycan 4): TFactS; PMID 18301748
- INS (insulin): ExTRI, NTNU curated; PMID 21335550, 22968147
- CCNB2 (cyclin B2): TFactS; PMID 17609436
- KITLG (KIT ligand): TFactS; PMID 19896444
- CFLAR (CASP8 and FADD like apoptosis regulator): TFactS; PMID 15632117
- BGLAP (bone gamma-carboxyglutamate protein): ExTRI, NTNU curated; PMID 21471200
- AR (androgen receptor): TRRUST; PMID 19074551
- BMPER (BMP binding endothelial regulator): TFactS; PMID 17254969
- MAOA (monoamine oxidase A): ExTRI, NTNU curated; PMID 21775495
- FBN1 (fibrillin 1): TFactS; PMID 17254969
- BIRC3 (baculoviral IAP repeat containing 3): TFactS; PMID 15632117
- ASPM (assembly factor for spindle microtubules): TFactS; PMID 19896444
- POMC (proopiomelanocortin): ExTRI, GEREDB, NTNU curated, SIGNOR; PMID 16783365, 19049975, 23370526, 28270795
- CXCL8 (C-X-C motif chemokine ligand 8): TFactS; PMID 16100571
- PHLPP1 (PH domain and leucine rich repeat protein phosphatase 1): TFactS; PMID 20338229
- PKLR (pyruvate kinase L/R): ExTRI, NTNU curated, TFactS; PMID 16492665, 23056614
- ID1 (inhibitor of DNA binding 1): TFactS; PMID 16100571
- UCP1 (uncoupling protein 1): ExTRI, GEREDB, NTNU curated; PMID 18162510
- NR2F2 (nuclear receptor subfamily 2 group F member 2): GEREDB; PMID 18765640
- ELOVL5 (ELOVL fatty acid elongase 5): TFactS; PMID 16492665
- OSTN (osteocrin): ExTRI, NTNU curated, TFactS; PMID 17950246
- SCD (stearoyl-CoA desaturase): TFactS; PMID 16492665
- PIGQ (phosphatidylinositol glycan anchor biosynthesis class Q): TFactS; PMID 16492665
- GCDH (glutaryl-CoA dehydrogenase): Pavlidis2021; PMID 22810813
- ME1 (malic enzyme 1): TFactS; PMID 16492665
- LHB (luteinizing hormone subunit beta): ExTRI, NTNU curated, TRRUST; PMID 22865884, 24065703
- CYP7A1 (cytochrome P450 family 7 subfamily A member 1): ExTRI, GEREDB, IntAct, NTNU curated; PMID 16885156, 19237543, 19463968, 21817852
- PDX1 (pancreatic and duodenal homeobox 1): ExTRI, GOA, NTNU curated; PMID 12219087, 12488434, 17510498, 21335550, 21533167
- ADRB3 (adrenoceptor beta 3): ExTRI, GEREDB, NTNU curated; PMID 18162510
- TKT (transketolase): TFactS; PMID 16492665
- RPIA (ribose 5-phosphate isomerase A): TFactS; PMID 16492665
- GPD2 (glycerol-3-phosphate dehydrogenase 2): TFactS; PMID 16492665
- GABRG2 (gamma-aminobutyric acid type A receptor subunit gamma2): ExTRI, NTNU curated; PMID 16670091
- IGF2 (insulin like growth factor 2): GEREDB; PMID 18079193
- NOS3 (nitric oxide synthase 3): ExTRI, NTNU curated, Pavlidis2021, TFactS; PMID 16100571, 23002242
- CAVIN2 (caveolae associated protein 2): TFactS; PMID 17254969
- PBX1 (PBX homeobox 1): TFactS; PMID 17254969
- SREBF1 (sterol regulatory element binding transcription factor 1): ExTRI, GEREDB, NTNU curated, Pavlidis2021, TFactS; PMID 16492665, 18202130, 20868688, 22511764, 24478438
- IAPP (islet amyloid polypeptide): ExTRI, NTNU curated; PMID 21251764
- GK (glycerol kinase): ExTRI, NTNU curated, SIGNOR; PMID 17317782, 18805788, 19740748
- PPARG (peroxisome proliferator activated receptor gamma): ExTRI, GEREDB, NTNU curated, SIGNOR; PMID 16670091, 19289458
- CCND2 (cyclin D2): ExTRI, NTNU curated, TFactS; PMID 12391153, 15613482
- SEMA3F (semaphorin 3F): TFactS; PMID 16100571
- CNR1 (cannabinoid receptor 1): ExTRI, NTNU curated, TFactS; PMID 15688035, 16690806
- SERPINE1 (serpin family E member 1): ExTRI, GEREDB, NTNU curated; PMID 11919188, 17384280, 19563779
- ELK3 (ETS transcription factor ELK3): TFactS; PMID 16100571
- EGR1 (early growth response 1): ExTRI, GEREDB, NTNU curated, TRRUST; PMID 18844239, 22865884
- CCND1 (cyclin D1): ExTRI, NTNU curated, TFactS; PMID 12391153, 22266855
- MRTFA (myocardin related transcription factor A): TFactS; PMID 20338229
- ELOVL6 (ELOVL fatty acid elongase 6): TFactS; PMID 16492665
- DDX5 (DEAD-box helicase 5): Pavlidis2021; PMID 22810813
- GPAM (glycerol-3-phosphate acyltransferase, mitochondrial): TFactS; PMID 16492665
- VASP (vasodilator stimulated phosphoprotein): TFactS; PMID 16100571
- BCL2 (BCL2 apoptosis regulator): GEREDB, TFactS; PMID 15059979, 15632117
- GALNT14 (polypeptide N-acetylgalactosaminyltransferase 14): Pavlidis2021; PMID 22810813
- ACAT2 (acetyl-CoA acetyltransferase 2): TFactS; PMID 16492665
- CDK1 (cyclin dependent kinase 1): TFactS; PMID 17609436
- PRDX4 (peroxiredoxin 4): TFactS; PMID 18301748
- SQLE (squalene epoxidase): TFactS; PMID 16492665
- TSC22D1 (TSC22 domain family member 1): TFactS; PMID 17254969
- MCM5 (minichromosome maintenance complex component 5): TFactS; PMID 17609436
- KRT19 (keratin 19): TFactS; PMID 12351634
- DUSP4 (dual specificity phosphatase 4): TFactS; PMID 12351634
- COL4A2 (collagen type IV alpha 2 chain): TFactS; PMID 20338229
- CCNB1 (cyclin B1): TFactS; PMID 17609436
- BCL2L2 (BCL2 like 2): TFactS; PMID 15632117
